IMPDH2: pathway-derived functional interactions
Reactome functional interaction network. Organism: Homo sapiens.

IMPDH2 is acted on by [expression control] ATF2, EGR1, SP1.
IMPDH2 is functionally linked, without direction, to [same reaction] IMPDH1.